RER1: innate immunity interactions
Curated in InnateDB. Organism: Homo sapiens.

RNF2 interacts with RER1 (physical association). coimmunoprecipitation, epithelial cell, prostate gland, PMID 24457600; affinity chromatography technology, PMID 24457600